Curated chemical-gene interactions, Comparative Toxicogenomics Database
Organism: Mus musculus

The compound results in decreased activity of protein:
- Abcg2 (PMID 15703302)

Interactions in context:
- ABCG2 protein affects the transport of the compound (PMID 15703302)
- the compound inhibits the reaction [ABCG2 protein affects the transport of Mitoxantrone] (PMID 15703302)

Compound: oxfendazole (MeSH C011030)
